A drug

Properties
  Formula: C15H23ClN4O2. C4H4O4
  Exact mass: 442.1619
  Mol weight: 442.89

Efficacy
  Prokinetic, Serotonin receptor antagonist

Pathways of the targets
  Serotonergic synapse (hsa04726)

Interactions
  Drug interaction

Class
  Gastrointestinal agent
  DG01763  Propulsive
  DG01489  5-HT3-receptor antagonist
  DG01762  Antiemetic
  DG01783  Benzamide type antiemetic

Name of this drug: Dazopride fumarate (USAN)
KEGG drug D03662

Classification
  Drug groups > Gastrointestinal agent > DG01763  Propulsive
  Drug groups > Gastrointestinal agent > DG01489  5-HT3-receptor antagonist
  Drug groups > Gastrointestinal agent > DG01762  Antiemetic > DG01783  Benzamide type antiemetic
  Target-based classification of drugs > Ion channels > Ligand-gated ion channels > Serotonin > HTR3

Comment
  Stimulant (peristaltic)

Cross-references
  CAS: 81957-25-7
  PubChem: 17397758
  LigandBox: D03662
